References for The Bacillus Spore Morphogenesis and Germination Holin (BSH) Family (TC 1.E.23)
============================================================

Real, G., S.M. Pinto, G. Schyns, T. Costa, A.O. Henriques, and C.P. Moran, Jr. (2005). A gene encoding a holin-like protein involved in spore morphogenesis and spore germination in Bacillus subtilis. J. Bacteriol. 187: 6443-6453.